Curated chemical-gene interactions, Comparative Toxicogenomics Database
Organism: Homo sapiens

Interactions in context:
- CYP3A4 protein results in increased metabolism of the compound (PMID 32162908)

Compound: columbin (MeSH C062514)
